MNXR100894: Transport of Isovaleryl-CoA from mitochondria into cytosol

Reaction: 3-methylbutanoyl-CoA [side 1] = 3-methylbutanoyl-CoA [side 2]
Mass and charge balanced. Transport between compartments.
Compounds:
- 3-methylbutanoyl-CoA (MNXM1363975; chebi:57345), C26H40N7O17P3S, charge -4, SMILES CC(C)CC(=O)SCCNC(=O)CCNC(=O)[C@H](O)C(C)(C)COP(=O)([O-])OP(=O)([O-])OC[C@H]1O[C@@H](N2C=NC3=C2N=CN=C3N)[C@H](O)[C@@H]1OP(=O)([O-])[O-]

The same reaction in each source database:
- BiGG IVCOAACBP (Transport of Isovaleryl-CoA from mitochondria into cytosol): Isovaleryl-CoA [cytosol] = Isovaleryl-CoA [mitochondrion]
- VMH IVCOAACBP: Isovaleryl-CoA [mitochondrion] => Isovaleryl-CoA [cytosol]
